# CRLF2+IL7R+TSLP
Organism: Homo sapiens

Ligands in cell-cell communication lists:
- CRLF2 (Cytokine receptor-like factor 2): listed by CellPhoneDB (via LIANA), LIANA consensus, OmniPath ligrecextra
- TSLP (Thymic stromal lymphopoietin): listed by CellPhoneDB (via LIANA), LIANA consensus, OmniPath ligrecextra